DUSP26 (Homo sapiens): relations recorded in Comparative Toxicogenomics Database
Gene-to-gene relations here were derived automatically, often by joining two papers through a shared chemical. They need not mean that one gene acts on the other.

DUSP26 has its expression controlled by NOG [PMID 27188386].
DUSP26 is affected by 2-palmitoylglycerol [PMID 37199045]; Aflatoxin B2 alpha [PMID 30157460]; aldehyde [PMID 25014914]; all-trans-retinoic acid [PMID 23724009]; benzo[a]pyrene [PMID 27901495]; bisphenol A [PMID 31601247]; butanal [PMID 26079696]; dorsomorphin [PMID 27188386]; hydrogen peroxide [PMID 20044591]; pentanal [PMID 26079696]; propanal [PMID 26079696]; rotenone [PMID 29955902]; silicon dioxide [PMID 25895662]; sunitinib [PMID 31533062]; thapsigargin [PMID 22378314]; triclosan [PMID 30510588]; tunicamycin [PMID 22378314, 29453283]; valproic acid [PMID 23527032, 24383497, 25979313, 26272509, 27188386, 28001369].